Type: chemical
Organism: Homo sapiens

Targets:
1. [this chemical] down-regulates the activity of PTGS1 by chemical inhibition. PMID 18667313
2. [this chemical] down-regulates the activity of PTGS2 by chemical inhibition. PMID 18667313

Regulator: suprofen
Identifier: CHEBI:9362